# P4hb
Organism: Mus musculus
Protein name: Protein disulfide-isomerase

Receptors in cell-cell communication lists:
1. Gpr162 (Probable G protein-coupled receptor 162): listed by Cain 2020, OmniPath ligrecextra, Skelly 2018
2. Mttp (Microsomal triglyceride transfer protein large subunit): listed by LIANA mouse consensus, OmniPath ligrecextra; PMID 9915855, 37289586, 31395737